A compound

[Properties]
Formula: C9H17NO3
Exact mass: 187.1208
Mol weight: 187.2362

Name of this compound: (E)-2-Butenyl-4-methyl-threonine
KEGG compound C12029
Also called: 2-Butenyl-4-methylthreonine

[Cross-references]
CAS: 81135-57-1
PubChem: 14185
ChEBI: 29458
NIKKAJI: J704.920J
